Pathway figure: Overview of the Nrf2 pathway activation
Paper: Critical Role of Nrf2 in Experimental Ischemic Stroke. Lei Liu, et al. Front Pharmacol. 2019;10:153. PMC6411824, F1
Text mining of the figure suggests these Homo sapiens genes: RAC3, KEAP1, RXRA, BTRCP1, RBX1, CUL3, MAF

Caption: Overview of the Nrf2 pathway activation. (A) Functional domains of human Nrf2 protein. (B) The Keap1-dependent Nrf2 activation and response.
